Regulation of bone development enabled by tmem38b Drer
GO-CAM causal activity model. Organism: Danio rerio.
Gene products: tmem38b

Activities:
1. activity of tmem38b [mutant phenotype: PMID 36755921]
   is causally upstream of or within regulation of bone development [mutant phenotype: PMID 36755921]
2. activity of tmem38b [mutant phenotype: PMID 36755921]
   is causally upstream of or within regulation of bone mineralization [mutant phenotype: PMID 36755921]
3. activity of tmem38b [mutant phenotype: PMID 36755921]
   is causally upstream of or within fin regeneration [mutant phenotype: PMID 36755921]
Other statements:
- fin regeneration
- molecular_function
- regulation of bone development
- regulation of bone mineralization
- tmem38b